Metabolic pathway of Cytokines in humans
Study on Certain Biomarkers of Inflammation in Psoriasis Through “OMICS” Platforms. C. Rodríguez-Cerdeira, et al. Open Biochem J. 2014;8:21-34. PMC3970352, Fig. (1)
